Measured equilibrium constants and enthalpies of enzyme-catalysed reactions
5-formiminotetrahydrofolate(aq) + L-glutamate(aq) = N-formimino-L-glutamate(aq) + tetrahydrofolate(aq)
  Tabor H.; Wyngarden L.; J. Biol. Chem.; 234 1830 (1959). Method: spectrophotometry. Buffer: triethanolamine sulfate.
  - K' 1.3, T 298.15 K, pH 6.7, rating B
5-formiminotetrahydrofolate(aq) + L-glutamate(aq) = N-formimino-L-glutamate(aq) + tetrahydrofolate(aq)
  Silverman M.; Methods Enzymol.; 5 790 (1962). Buffer: potassium phosphate (0.047 mol dm-3).
  - K' 0.09, T 310.15 K, pH 6.6, rating C

Thermodynamics of the reactions of glutamate formiminotransferase (EC 2.1.2.5), NIST TECRDB.